MNXR165144: reaction in the MetaNetX namespace

Reaction: a reduced flavin (MNXM728238) + O2 (MNXM735438) + N-hydroxy-L-leucine (MNXM819558) = an oxidized flavin (MNXM729100) + N,N-dihydroxy-L-leucine (MNXM819559) + H2O (WATER)
Not balanced or not checked.
Compounds:
- a reduced flavin (MNXM728238; chebi:62787), C12H11N4O2*, charge 0, SMILES [*]N1C2=CC(C)=C(C)C=C2NC2=C1NC(=O)NC2=O
- O2 (MNXM735438; chebi:15379), O2, charge 0, SMILES O=O
- N-hydroxy-L-leucine (MNXM819558; metacycM:CPD-22531), C6H12NO3, charge -1, SMILES CC(C)C[C@H](NO)C(=O)[O-]
- an oxidized flavin (MNXM729100; chebi:60531), C12H8N4O2*, charge -1, SMILES [*]N1C2=CC(C)=C(C)C=C2N=C2C(=O)[N-]C(=O)N=C21
- N,N-dihydroxy-L-leucine (MNXM819559; metacycM:CPD-22532), C6H12NO4, charge -1, SMILES CC(C)C[C@@H](C(=O)[O-])N(O)O
- H2O (WATER; mnx:WATER), H2O, charge 0, SMILES [H]O[H]

The same reaction in each source database:
- MetaCyc RXN-20908: N-hydroxy-L-leucine + dioxygen + a reduced [NADPH-hemoprotein reductase] => N,N-dihydroxy-L-leucine + an oxidized [NADPH-hemoprotein reductase] + H2O
